iEcE24377_1341: Valine, Leucine, and Isoleucine Metabolism
Organism: Escherichia coli O139:H28 str. E24377A
16 reactions and 15 genes.

1. Dihydroxy-acid dehydratase (2,3-dihydroxy-3-methylbutanoate) (DHAD1), EC 4.2.1.9
   (R)-2,3-Dihydroxy-3-methylbutanoate → 3-Methyl-2-oxobutanoate + H2O  (cytosol)
   Genes: ilvD [EcE24377A_4282]

2. 2-isopropylmalate synthase (IPPS), EC 2.3.3.13
   3-Methyl-2-oxobutanoate + Acetyl-CoA + H2O → 3-Carboxy-3-hydroxy-4-methylpentanoate + CoA + H+  (cytosol)
   Genes: leuA [EcE24377A_0077]

3. 2-isopropylmalate hydratase (IPPMIb), EC 4.2.1.33
   2-Isopropylmaleate + H2O ⇌ 3-Carboxy-3-hydroxy-4-methylpentanoate  (cytosol)
   Genes: leuD [EcE24377A_0074] and leuC [EcE24377A_0075]

4. Valine-pyruvate aminotransferase (VPAMTr_copy1), EC 2.6.1.66
   3-Methyl-2-oxobutanoate + L-Alanine ⇌ Pyruvate + L-Valine  (cytosol)
   Genes: EcE24377A_4069

5. 2-aceto-2-hydroxybutanoate synthase (ACHBS), EC 2.2.1.6
   2-Oxobutanoate + H+ + Pyruvate → (S)-2-Aceto-2-hydroxybutanoate + CO2  (cytosol)
   Genes: (ilvN [EcE24377A_4179] and ilvB [EcE24377A_4180]) or (ilvI [EcE24377A_0079] and ilvH [EcE24377A_0080])

6. Ketol-acid reductoisomerase (2-Acetolactate) (KARA2), EC 1.1.1.86
   (S)-2-Aceto-2-hydroxybutanoate + H+ + NADPH ⇌ (R)-2,3-Dihydroxy-3-methylpentanoate + NADP+  (cytosol)
   Genes: ilvC [EcE24377A_4285]

7. Dihydroxy-acid dehydratase (2,3-dihydroxy-3-methylpentanoate) (DHAD2), EC 4.2.1.9
   (R)-2,3-Dihydroxy-3-methylpentanoate → (S)-3-Methyl-2-oxopentanoate + H2O  (cytosol)
   Genes: ilvD [EcE24377A_4282]

8. Isoleucine transaminase (ILETA), EC 2.6.1.42
   2-Oxoglutarate + L-Isoleucine ⇌ (S)-3-Methyl-2-oxopentanoate + L-Glutamate  (cytosol)
   Genes: ilvE [EcE24377A_4281]

9. Leucine transaminase (irreversible) (LEUTAi), EC 2.6.1.42, 2.6.1.6, 2.6.1.67
   4-Methyl-2-oxopentanoate + L-Glutamate → 2-Oxoglutarate + L-Leucine  (cytosol)
   Genes: ilvE [EcE24377A_4281] or tyrB [EcE24377A_4606]

10. Valine transaminase (VALTA), EC 2.6.1.42, 2.6.1.6
   2-Oxoglutarate + L-Valine ⇌ 3-Methyl-2-oxobutanoate + L-Glutamate  (cytosol)
   Genes: ilvE [EcE24377A_4281]

11. Acetolactate synthase (ACLS), EC 2.2.1.6
   H+ + 2 Pyruvate → (S)-2-Acetolactate + CO2  (cytosol)
   Genes: (ilvN [EcE24377A_4179] and ilvB [EcE24377A_4180]) or (ilvI [EcE24377A_0079] and ilvH [EcE24377A_0080])

12. Ketol-acid reductoisomerase (2,3-dihydroxy-3-methylbutanoate) (KARA1), EC 1.1.1.86, 1.1.1.383
   (R)-2,3-Dihydroxy-3-methylbutanoate + NADP+ ⇌ (S)-2-Acetolactate + H+ + NADPH  (cytosol)
   Genes: ilvC [EcE24377A_4285]

13. 3-isopropylmalate dehydrogenase (IPMD), EC 1.1.1.85
   3-Carboxy-2-hydroxy-4-methylpentanoate + NAD+ → 3-Carboxy-4-methyl-2-oxopentanoate + H+ + NADH  (cytosol)
   Genes: leuB [EcE24377A_0076]

14. 2-Oxo-4-methyl-3-carboxypentanoate decarboxylation (OMCDC), EC 1.1.1.85
   3-Carboxy-4-methyl-2-oxopentanoate + H+ → 4-Methyl-2-oxopentanoate + CO2  (cytosol)
   Genes: none (spontaneous)

15. 3-isopropylmalate dehydratase (IPPMIa), EC 4.2.1.33
   3-Carboxy-2-hydroxy-4-methylpentanoate ⇌ 2-Isopropylmaleate + H2O  (cytosol)
   Genes: leuD [EcE24377A_0074] and leuC [EcE24377A_0075]

16. L-threonine deaminase (THRD_L), EC 4.3.1.19
   L-Threonine → 2-Oxobutanoate + Ammonium  (cytosol)
   Genes: tdcB [EcE24377A_3591] or ilvA [EcE24377A_4284]

Genes: ilvN, ilvB, ilvI, ilvH, ilvD, leuB, leuD, leuC, ilvE, tyrB, leuA, ilvC, tdcB, ilvA, EcE24377A_4069